Pathway figure: Bacteria-associated mechanisms involved in the development and progression of CRC
Paper: Foes or Friends? Bacteria Enriched in the Tumor Microenvironment of Colorectal Cancer. Siyang Xu, et al. Cancers (Basel). 2020 Feb;12(2):372. PMC7072156, F1
Text mining of the figure suggests these Homo sapiens genes: HM13, IRF6, MT-CO2, CDH1, MAK, CTNNB1, WNT1, WNT5A, WNT6, WNT7A, WNT8A, WNT8B, WNT10B, WNT2B, WNT16, WNT2, WNT3, WNT7B, WNT11, WNT9A, WNT9B, WNT4, WNT10A, WNT5B, WNT3A, VEGFD, VEGFB, PGF, VEGFA, VEGFC, STAT3, IL17A, IL23A, IL1A, IL1B, CXCL8, PITX1

Caption: Bacteria-associated mechanisms involved in the development and progression of CRC. (a) Enterotoxigenic B. fragilis (ETBF) secretes B. fragilis toxin (BFT) to interact with the E-cadherin and β-catenin of host cells at adherent junctions, activate the Wnt/β-catenin signal pathway, and drive the transcription of genes related to apoptosis, cell proliferation, or transformation. Meanwhile, BFT can activate the mitogen-activated protein kinase (MAPK) signaling pathway to enhance uncontrolled proliferation of epithelial cells. Furthermore, ETBF stimulates IL-17 and IL-23 production, and induces mucosal immune response in the colonic epithelium to promote the proliferation and metabolism of colonic epithelial cells through the nuclear factor-κB (NF-κB) / signal transducer and activator of transcription 3 (STAT3) pathway. Besides, ETBF also induces spermine oxidase (SPO) to generate reactive oxygen species (ROS), thereby inducing DNA damage; (b) Recognition of microbe-associated molecular patterns (MAMPs), such as lipopolysaccharide (LPS) of Porphyromonas spp. can activate macrophages via binding its Toll-like receptors (TLRs) to activate the STAT3 or NF-κB pathway to transmit signals to the nucleus for regulating cellular growth, apoptosis, angiogenesis, migration, and cellular invasion; (c) Fusobacterium adhesin A (FadA) of F. nucleatum can bind E-cadherin of intestinal epithelial cells to activate β-catenin, leading to uncontrolled cell growth and acquisition of a stem cell-like phenotype. Furthermore, F. nucleatum is shown to modulate autophagy of intestinal epithelial cells by activating regulatory microRNAs. F. nucleatum also contributes to proinflammatory effects via recognition of MAMPs by TLRs, leading to the activation of the NF-κB or STAT3 pathway and accelerating CRC development; (d) C. jejuni can promote colorectal carcinogenesis through the production of cyto-lethal distending toxin (CDT), which then induces the DNA double-strand breaks, resulting in mutagenesis and chromosomal instability; these processes are also involved in cancer initiation and development; (e) D. desulfuricans can reduce sulphur or sulphur-containing compounds to hydrogen sulphide (H2S), which can promote oxidation and DNA damage to promote cancer development when hydrogen sulphide is present in high concentrations; (f) E. coli strains harboring the pks island for encoding polyketide synthases can produce genotoxin colibactin to induce DNA double-strand breaks, resulting in cancer initiation and development. E. coli can also promote vascular endothelial cell migration and increase vascular permeability by increasing the production of vascular endothelial growth factor (VEGF). All of these effects are necessary for tumor vascularization, proliferation, and migration; (g) S. gallolyticus can promote the production of inflammatory factors such as IL-1, IL-8, and cyclooxygenase-2 (COX-2), thereby accelerating CRC development through chronic inflammation; (h) C. septicum can produce α-toxin to induce apoptosis in neutrophils in the tumor microenvironment, thereby downregulating tumor immune response and accelerating CRC development.
